Reaction: glutathione-S-conjugate glycine hydrolase
KEGG reaction R12941

Equation:
R-S-Glutathione + H2O <=> [Gamma-glutamyl-L-cysteine]-S-conjugate + Glycine

Compounds:
H2O (C00001, H2O)
Glycine (C00037, C2H5NO2)
R-S-Glutathione (C02320, C10H16N3O6SR)
[Gamma-glutamyl-L-cysteine]-S-conjugate (C22460, C8H13N2O5SR)

Enzymes:
glutathione-S-conjugate glycine hydrolase (EC 3.4.17.25)
